Pathway: tRNA modification
Organism: Sinorhizobium medicae (strain WSM419) (Ensifer medicae)

Class: tRNA modification

Member: tRNA-cytidine(32) 2-sulfurtransferase, gene ttcA (Smed_1512), UniProt A6U9M6, EC 2.8.1.-
  cytidine(32) in tRNA + S-sulfanyl-L-cysteinyl-[cysteine desulfurase] + AH2 + ATP => 2-thiocytidine(32) in tRNA + L-cysteinyl-[cysteine desulfurase] + A + AMP + diphosphate + H(+) [RHEA:57048]
  Cofactors: Mg(2+), [4Fe-4S] cluster
  Location: Cytoplasm
  Evidence for the pathway: by sequence model
